# C8orf33
Organism: Homo sapiens
Identifier: Q9H7E9
Protein name: UPF0488 protein C8orf33

Regulation collected from pathway and interaction resources:
- Binding partners, no direction known: GIT1 [HPRD, Lit-BM-17, SPIKE; PMID 16169070, 21900206, 17145710]; GPRASP1 [HPRD, SPIKE; PMID 16169070]; HAP1 [HPRD, Lit-BM-17, SPIKE; PMID 16169070, 21900206, 17145710]; HMBOX1 [HuRI, IntAct; PMID 25416956, 32296183]; MDFI [HuRI, IntAct; PMID 19060904, 32296183]

Intercellular roles and location: intracellular